Text mining of the figure suggests these Homo sapiens genes: RHO, TGFBR1, TGFBR2, SMAD2, SMAD3, SMAD4

Caption: Schematic of the proposed mechanism of TGFBR1 in arthrofibrosis after TKA.The TGF-β signaling pathway starts with TGFBR1 binding with TGFBR2 when induced by the TGF-β ligands. Then, the kinase activity of TGFBR1 is activated, which phosphorylated SMAD2/3 (Canonical pathway) and non-canonical downstream components (Non-canonical pathways). The activated SMAD2/3 can form a complex with SMAD4 and translocate to the nucleus. These signaling factors lead to the expression of profibrotic genes including collagens, fibronectin, α-smooth muscle actin (α-SMA), and tissue inhibitor of matrix metalloproteinases (TIMP). Other TGFβ-induced non-Smad signaling pathways include PI3K-AKT, the small GTPases Rho and MAPK pathways can also regulate the transcription and induce matrix deposition.In the setting of tissue injury, as in TKA, fibroblasts are stimulated by hypoxia and activates inflammasomes in cells. The mixture of cytokines (IL-1β, TNF-α, and IFN-γ) upregulate the TGFBR1 while the TGF-b activates this signal pathway. These events stimulate fibroblasts to proliferation and differentiate into myofibroblasts which promote contraction and the upregulation of ECM protein production. The excessive ECM and focal adhesions become more complex and form fibrotic scar over time.Abbreviations in the figure: P in the yellow circle, serine/threonine kinase phosphorylation. TGFBR1, Transforming growth factor-beta receptor 1. TGFBR2, Transforming growth factor-beta receptor 2. ROCK, Rho-associated coiled-coil containing protein kinase. PI3K, phosphoinositide 3-kinase. AKT, v-akt murine thymoma viral oncogene homologue 1. MAPK, mitogen-activated protein kinase. JNK, c-Jun N-terminal kinase. IL-1β, interleukin-1β. TNF-α, tumor necrosis factor α. IFN-γ, Interferon γ. miR, micro RNA.
Paper: Identification of novel biomarkers for arthrofibrosis after total knee arthroplasty in animal models and clinical patients. Xi Chen, et al. EBioMedicine. 2021 Aug;70:103486. PMC8325099, F7
Pathway figure: Identification of novel biomarkers for arthrofibrosis after total knee arthroplasty in animal models and clinical patients
